Automatic matches of the figure's words to Mus musculus gene names (unchecked): Myc, Pten, Loca1

Caption: miR-200c can be activated by c-myc. Once activated, miR-200c can promote cell migration and invasion through targeting the PTEN 3′UTR and subsequently activating the AKT signaling pathway.
Paper: MiR-200c is a cMyc-activated miRNA that promotes nasopharyngeal carcinoma by downregulating PTEN. Pan Chen, et al. Oncotarget. 2017 Jan 17;8(3):5206-5218. PMC5354902, F7
Pathway figure: MiR-200c is a cMyc-activated miRNA that promotes nasopharyngeal carcinoma by downregulating PTEN
